Automatic matches of the figure's words to Homo sapiens gene names (unchecked): CAMKK2, TSC2, TSC1, MTOR, ATG13, IAPP
Automatic matches of the figure's words to Mus musculus gene names (unchecked): Camkk2, Tsc2, Tsc1, Mtor, Atg13, Iapp

Caption: Aβ oligomers activate several ‘stress-response’ kinase pathways in neurons. (A) Oligomeric Aβ as well as increased intracellular calcium flux, induced either by NMDA receptor activation or membrane depolarization through opening of voltage-gated calcium channels (VGCC), can activate the CAMKK2-AMPK pathway. AMPK over-activation leads to increased phosphorylation of Tau at S262 which results in dendritic spine loss. Furthermore, AMPK promotes autophagy, which is abnormally activated in AD, by acting on three main pathways: (1) indirectly, by inhibiting mTORC1 (mTOR complex 1, which inhibits autophagy) through phosphorylation of Raptor and/or TSC2 (Tuberous Sclerosis Complex 2); (2) directly, by activating ULK1/2 (Unc-51 Like Kinases), the mammalian orthologs of yeast ATG1, an upstream regulator of the autophagy pathway; and (3) via Beclin1 phosphorylation which promotes its assembly with class III PI3-kinase (PIK3c3; also named Vps34) and ATG14L. The two question marks represent ways whereby AMPK has been shown to regulate autophagy in non-neuronal cells but not in neurons yet. (B) mTOR inhibition further results in a protein translation block which causes widespread ER stress, leading to JNK3 activation. In turn, JNK3 phosphorylates APP at T688, promoting its endocytosis and processing by secretases, consequently increasing Aβ40/42 biogenesis. (C) The AMPK-related kinases MARKs can also phosphorylate Tau at ADrelevant epitopes (KXGS motifs) to mediate the synaptotoxic effects of Aβ oligomers, although the upstream pathway leading to their activation in mammalian neurons is currently unclear, and could be either LKB1 or CAMKK2 [].
Paper: Involvement of ‘stress-response’ kinase pathways in Alzheimer’s disease progression. Georges Mairet-Coello, et al. Curr Opin Neurobiol. ;0:110-117. PMC4122595, F2
Pathway figure: AB oligomers activate several ‘stress-response’ kinase pathways in neurons
